Complex: Ceacam1-Ptpn6-Syk-Tlr4 complex
Organism: Mus musculus
Source: CORUM 5.0

Subunits:
1. Ceacam1
2. Ptpn6
3. Syk
4. Tlr4